NiaR regulon
Thermotoga naphthophila RKU-10, RegPrecise 3

Biological process: NAD biosynthesis
Effector: Niacin
Regulator family: NiaR
Regulator locus tag: Tnap_1205
Regulog: NiaR - Thermotogales
Regulator type: Transcription factor
Regulation mode: repressor
Size: 4 genes in 2 operons
Method: comparative genomics reconstruction; positions are relative to the first gene's start codon

Regulated operons:
Operon niaR
  Site: TTTACAGCAGGTGTAAA at -30 (score 6.9)
  niaR (Tnap_1205): NAD biosynthesis transcription regulator, HTH_11 family
Operon nadB-nadA-nadC
  Site: TTTACAGCAGGTGTAAA at -39 (score 6.9)
  nadB (Tnap_1163): L-aspartate oxidase (EC 1.4.3.16)
  nadA (Tnap_1162): Quinolinate synthase A (EC 2.5.1.72)
  nadC (Tnap_1161): Nicotinate-nucleotide carboxylatingpyrophosphorylase (EC 2.4.2.19)
